SEMA6D: pathway-derived functional interactions
Reactome functional interaction network. Organism: Homo sapiens.

- SEMA6D is functionally linked, without direction, to [same complex, shared input] PLXNA1, TREM2, TYROBP.